A compound

## Properties
- Formula: C9H19NOS
- Exact mass: 189.1187
- Mol weight: 189.32

## Classification
- Pesticides > Pesticides > Herbicides > Thiocarbamate herbicides

Name of this compound: EPTC
KEGG compound C11081
Also called: S-Ethyl dipropylthiocarbamate

## Cross-references
- CAS: 759-94-4
- PubChem: 13263
- ChEBI: 4738
- NIKKAJI: J6.966C
